Organism: Salmonella enteritidis PT4 (strain P125109)

Member: Glucans biosynthesis protein C, gene mdoC (SEN1899), UniProt B5QY16, EC 2.1.-.-
  Location: Cell membrane; Multi-pass membrane protein
  Function: Necessary for the succinyl substitution of periplasmic glucans. Could catalyze the transfer of succinyl residues from the cytoplasmic side of the membrane to the nascent glucan backbones on the periplasmic side of the membrane.
  Evidence for the pathway: by sequence model
Member: Glucans biosynthesis protein D, gene mdoD (SEN1430), UniProt B5R535
  Location: Periplasm
  Function: Probably involved in the control of the structural glucose backbone of osmoregulated periplasmic glucans (OPGs).
  Evidence for the pathway: by sequence model
Member: Glucans biosynthesis protein G, gene mdoG (SEN1898), UniProt B5QY15
  Location: Periplasm
  Function: Involved in the biosynthesis of osmoregulated periplasmic glucans (OPGs).
  Evidence for the pathway: by sequence model

Pathway: osmoregulated periplasmic glucan (OPG) biosynthesis (glycan metabolism) in Salmonella enteritidis PT4 (strain P125109).
